MNXR181920: aldehyde dehydrogenase [NAD(P)+]

Reaction: NADH (MNXM10) + (11Z, 13Z)-icosa-11,13-dienoate (MNXM40789) = neoabietadienal (MNXM165010) + NAD(+) (MNXM8) + H2O (WATER)
Not balanced or not checked.
Compounds:
- NADH (MNXM10; chebi:57945), C21H27N7O14P2, charge -2, SMILES NC(=O)C1=CN([C@@H]2O[C@H](COP(=O)([O-])OP(=O)([O-])OC[C@H]3O[C@@H](N4C=NC5=C4N=CN=C5N)[C@H](O)[C@@H]3O)[C@@H](O)[C@H]2O)C=CC1
- (11Z, 13Z)-icosa-11,13-dienoate (MNXM40789; metacycM:CPD-9792), C20H35O2, charge -1, SMILES CCCCCC/C=C\C=C/CCCCCCCCCC(=O)[O-]
- neoabietadienal (MNXM165010; metacycM:CPD-8711), C20H30O, charge 0, SMILES CC(C)=C1C=C2CCC3[C@](C)(CCC[C@@]3(C)C=O)[C@H]2CC1
- NAD(+) (MNXM8; chebi:57540), C21H26N7O14P2, charge -1, SMILES NC(=O)C1=CC=C[N+]([C@@H]2O[C@H](COP(=O)([O-])OP(=O)([O-])OC[C@H]3O[C@@H](N4C=NC5=C4N=CN=C5N)[C@H](O)[C@@H]3O)[C@@H](O)[C@H]2O)=C1
- H2O (WATER; mnx:WATER), H2O, charge 0, SMILES [H]O[H]
EC numbers: 1.2.1.5 (aldehyde dehydrogenase [NAD(P)(+)])

The same reaction in each source database:
- ModelSEED rxn36610 (aldehyde dehydrogenase [NAD(P)+]; ALDEHYDE-DEHYDROGENASE-NADORNOP+-RXN.c.metaexp.CPD-8711_CPD-9792_NAD_NADH; ALDH; aldehyde:NAD(P)+ oxidoreductase): H2O + NAD + 4 H+ + neoabietadienal = NADH + 11Z, 13Z-eicosadienoate
